The normal human steroidogenic pathway
Physiological Basis for the Etiology, Diagnosis, and Treatment of Adrenal Disorders: Cushing’s Syndrome, Adrenal Insufficiency, and Congenital Adrenal Hyperplasia. Hershel Raff, et al. Compr Physiol. ;4(2):739-769. PMC4215264, F12

The normal human steroidogenic pathway. Under normal conditions, the human adrenal cortex produces only small amounts of estrone, estradiol, testosterone, and adrenostenediol. The main adrenal secretory products are aldosterone (produced in the zona glomerulosa), and cortisol, dehydroepiandrosterone (DHEA), and androstenedione (produced in the zonae fasciculata and reticularis). StAR, steroidogenic acute regulatory protein; P450scc, side-chain cleavage, HSD, hydroxysteroid dehydrogenase; P450c17, 17-hydroxylase; POR, P450 oxoreductase; P450c21, 21-hydroxylase; P450c11, 11-hydroxylase; P450aro, aromatase; 5α-red, 5-alpha-reductase; DHT, dihydrotestosterone. Reproduced from () with kind permission from Elsevier.

Possible Homo sapiens genes, matched automatically to the figure's text: HSD17B1, CYP17A1, POR, VDAC2, HSD3B1, CYP11B1, CYP11B2
